Organism: Homo sapiens
Cofactors: Magnesium
EC: 2.7.7.2

Function
Catalyzes the adenylation of flavin mononucleotide (FMN) to form flavin adenine dinucleotide (FAD) coenzyme.

Reactions catalysed
Adenosine triphosphate + Flavin Mononucleotide => FAD + Pyrophosphate

Enzyme or complex: FAD synthase (FLAD1, UniProt Q8NFF5)